Thy1 (MGI:MGI:98747)
GO-CAM causal activity model. Organism: Mus musculus.

Other statements:
- Thy1 (located in dendrite) [direct assay: PMID 15677725]
- Thy1 (located in external side of plasma membrane (part of T cell)) [direct assay: PMID 14707049]
- Thy1 (located in external side of plasma membrane) [direct assay: PMID 10567740]
- Thy1 (located in external side of plasma membrane) [direct assay: PMID 24029230]
- Thy1 (located in membrane raft) [direct assay: PMID 17341485]